Compound: Mosapride citrate hydrate
KEGG compound C13494
Also called: AS 4370

Properties:
  Formula: C21H25ClFN3O3. C6H8O7. 2H2O
  Exact mass: 649.2050
  Mol weight: 650.04

Comment:
  Same as: D01994

Cross-references:
  CAS: 636582-62-2
  PubChem: 586222
